A KEGG ortholog group

[Reactions catalysed]
3-Methyl-2-oxobutanoic acid + CoA + NAD+ <=> 2-Methylpropanoyl-CoA + CO2 + NADH + H+ (R01210)
4-Methyl-2-oxopentanoate + CoA + NAD+ <=> 3-Methylbutanoyl-CoA + CO2 + NADH + H+ (R01651)
2-Methylpropanoyl-CoA + Enzyme N6-(dihydrolipoyl)lysine <=> CoA + [Dihydrolipoyllysine-residue (2-methylpropanoyl)transferase] S-(2-methylpropanoyl)dihydrolipoyllysine (R02662)
(S)-3-Methyl-2-oxopentanoic acid + CoA + NAD+ <=> (S)-2-Methylbutanoyl-CoA + CO2 + NADH + H+ (R03171)
(S)-2-Methylbutanoyl-CoA + Enzyme N6-(dihydrolipoyl)lysine <=> CoA + [Dihydrolipoyllysine-residue (2-methylpropanoyl)transferase] S-(2-methylbutanoyl)dihydrolipoyllysine (R03174)
3-Methylbutanoyl-CoA + Enzyme N6-(dihydrolipoyl)lysine <=> CoA + [Dihydrolipoyllysine-residue (2-methylpropanoyl)transferase] S-(3-methylbutanoyl)dihydrolipoyllysine (R04097)
Propanoyl-CoA + Enzyme N6-(dihydrolipoyl)lysine <=> CoA + Enzyme N6-(S-propyldihydrolipoyl)lysine (R10998)

[Pathways]
Valine, leucine and isoleucine degradation (map00280)
Propanoate metabolism (map00640)
Lipoic acid metabolism (map00785)
Metabolic pathways (map01100)
Biosynthesis of secondary metabolites (map01110)
2-Oxocarboxylic acid metabolism (map01210)

[Modules]
Leucine degradation, leucine => acetoacetate + acetyl-CoA (M00036)

[Diseases]
Maple syrup urine disease (H00172)

[Functional classification]
Enzymes > 2. Transferases > 2.3  Acyltransferases > 2.3.1  Transferring groups other than aminoacyl groups > 2.3.1.168  dihydrolipoyllysine-residue (2-methylpropanoyl)transferase
Enzymes of 2-oxocarboxylic acid metabolism [br01601.html] > 2-Oxoacid oxidizing enzymes

This ortholog is 2-oxoisovalerate dehydrogenase E2 component (dihydrolipoyl transacylase).
KEGG ortholog K09699
Symbol: DBT, bkdB
EC: 2.3.1.168

[Genes in model organisms]
Homo sapiens (human): DBT
Mus musculus (house mouse): Dbt
Drosophila melanogaster (fruit fly): Dbct
Caenorhabditis elegans (nematode): dbt-1
Arabidopsis thaliana (thale cress): BCE2
Bacillus subtilis subsp. subtilis 168: bkdB
Rattus norvegicus (rat): Dbt
Danio rerio (zebrafish): dbt
Oryza sativa japonica (Japanese rice): 4327289
Mycobacterium tuberculosis H37Rv: bkdC
Pseudomonas aeruginosa PAO1: bkdB, PA3415

[Cross-references]
COG: COG0508

[References]
Lau KS et al. The complete cDNA sequence for dihydrolipoyl transacylase (E2) of human branched-chain alpha-keto acid dehydrogenase complex. Biochim Biophys Acta 1132:319-21 (1992) PMID:1420314
Fujiki Y et al. Isolation and characterization of cDNA clones for the e1beta and E2 subunits of the branched-chain alpha-ketoacid dehydrogenase complex in Arabidopsis. J Biol Chem 275:6007-13 (2000) doi:10.1074/jbc.275.8.6007
Venugopal A et al. Virulence of Mycobacterium tuberculosis depends on lipoamide dehydrogenase, a member of three multienzyme complexes. Cell Host Microbe 9:21-31 (2011) doi:10.1016/j.chom.2010.12.004
